Pathway figure: Possible mechanism of BBr for ameliorating the cognitive impairment in DM rats
Paper: Berberine Ameliorates Diabetes-Associated Cognitive Decline through Modulation of Aberrant Inflammation Response and Insulin Signaling Pathway in DM Rats. Qingjie Chen, et al. Front Pharmacol. 2017;8:334. PMC5460072, F7
